Methyl Methanesulfonate
Caenorhabditis elegans, Comparative Toxicogenomics Database, MeSH D008741

Interactions in context:
- GEI-17 protein results in decreased susceptibility to Methyl Methanesulfonate (PMID 22761594)
- NPP-2 protein results in decreased susceptibility to Methyl Methanesulfonate (PMID 22761594)
- NPP-22 protein results in decreased susceptibility to Methyl Methanesulfonate (PMID 22761594)
- POLH-1 protein results in decreased susceptibility to Methyl Methanesulfonate (PMID 22761594)
- POLK-1 protein results in decreased susceptibility to Methyl Methanesulfonate (PMID 22761594)
- ULP-1 protein results in decreased susceptibility to Methyl Methanesulfonate (PMID 22761594)
